hyaluronan and proteoglycan link protein 1
KEGG ortholog K06848
Symbol: HAPLN1, CRTL1

[Functional classification]
  KEGG Orthology (KO) > Brite Hierarchies > Protein families: signaling and cellular processes > Glycosaminoglycan binding proteins
  Glycosaminoglycan binding proteins > Hyaluronan > Extracellular matrix or blood plasma proteins

[Genes in model organisms]
  Homo sapiens (human): HAPLN1
  Mus musculus (house mouse): Hapln1
  Rattus norvegicus (rat): Hapln1
  Danio rerio (zebrafish): 103909970, hapln1a, hapln1b

[References]
  Seyfried NT et al. Expression and purification of functionally active hyaluronan-binding domains from human cartilage link protein, aggrecan and versican: formation of ternary complexes with defined hyaluronan oligosaccharides. J Biol Chem 280:5435-48 (2005) doi:10.1074/jbc.M411297200
